MBNL2 (muscleblind like splicing regulator 2)
Homo sapiens, CollecTRI2

Regulator class: DNA-binding transcription factor
Content: signed links from curated resources and from text mining of abstracts (ExTRI2); counts in brackets are statements of an increase or a decrease

Activated targets (2):
- INSR (insulin receptor): ExTRI2; PMID 15546872, 24127567
- BCL2 (BCL2 apoptosis regulator): ExTRI2; PMID 36244911

Repressed targets (1):
- MAPT (microtubule associated protein tau): ExTRI2 (1 up, 1 down); PMID 24440524

Targets with no sign in the literature, given a positive sign by the database's default rules (4):
- CDKN1A (cyclin dependent kinase inhibitor 1A): ExTRI2; PMID 33466733
- ITGA3 (integrin subunit alpha 3): ExTRI2; PMID 16273094
- MIR1305 (microRNA 1305): ExTRI2; PMID 37753698
- VEGFA (vascular endothelial growth factor A): ExTRI2; PMID 32127384
